Regulon: HrcA regulon
Organism: Staphylococcus capitis SK14
Source: RegPrecise 3
Regulator type: Transcription factor
Regulation mode: repressor
Size: 6 genes in 2 operons
Method: comparative genomics reconstruction; positions are relative to the first gene's start codon
Biological process: Heat shock response
Effector: Heat shock
Regulator family: HrcA
Regulator locus tag: STACA0001_1890
Regulog: HrcA - Staphylococcaceae

Regulated operons:
Operon hrcA-grpE-dnaK-dnaJ
  Site: TTAGCACTTGAGAGAAAAGAGTGCTAA at -40 (score 7)
  hrcA (STACA0001_1890): heat-inducible transcription repressor HrcA
  grpE (STACA0001_1891): heat shock molecular chaperone protein GrpE
  dnaK (STACA0001_1892): chaperone protein DnaK
  dnaJ (STACA0001_1893): chaperone protein DnaJ
Operon groES-groEL
  Site: TTAGCACTCTAATAATTAAAGTGCTAA at -54 (score 7.2)
  groES (STACA0001_1993): chaperonin GroES protein
  groEL (STACA0001_1992): chaperonin GroEL protein
